Pathway figure: Proposed model for the cellular response to complex DNA damage (CDD) induced by proton beam therapy (PBT) in chromatin
Paper: The Radiobiological Effects of Proton Beam Therapy: Impact on DNA Damage and Repair. Eirini Terpsi Vitti, et al. Cancers (Basel). 2019 Jul;11(7):946. PMC6679138, F3
Candidate Homo sapiens genes, from OCR of the figure and alias matching: RNF20, RNF40, MSL2

Caption: Proposed model for the cellular response to complex DNA damage (CDD) induced by proton beam therapy (PBT) in chromatin. On induction of CDD, this triggers monoubiquitylation of histone H2B on lysine 120 (Ub) by the E3 ubiquitin ligases ring finger 20/40 complex (RNF20/40) and male-specific lethal 2 homolog (MSL2). This stimulates recruitment of the necessary DNA repair proteins and/or chromatin remodeling factors that promote CDD accessibility. Poly(ADP-ribose) polymerase-1 (PARP-1) in particular is essential for efficient CDD repair. Our evidence also suggests the involvement of histone trimethylation (Me) and predictably a deubiquitylation enzyme (DUB) that is able to regulate access to CDD. Repair then proceeds through the respective DNA repair pathway dependent on the nature of the damage, although we suggest a particular dependence on the base excision repair (BER) pathway in the cellular response to high-LET protons, prior to subsequent chromatin assembly.
